A KEGG ortholog group

## Pathways
* Neuroactive ligand-receptor interaction (map04080)

## Functional classification
* KEGG Orthology (KO) > Brite Hierarchies > Protein families: signaling and cellular processes > Cytokines and neuropeptides
* Cytokines and neuropeptides > Neuropeptides > Neuropeptides (GPCR binding)

Name of this ortholog: neuropeptide FF-amide peptide
KEGG ortholog K05247
Symbol: NPFF

## Genes in model organisms
* Homo sapiens (human): NPFF
* Mus musculus (house mouse): Npff
* Rattus norvegicus (rat): Npff
* Danio rerio (zebrafish): npffl

## References
* Perry SJ et al. A human gene encoding morphine modulating peptides related to NPFF and FMRFamide. FEBS Lett 409:426-30 (1997) PMID:9224703
* Catarsi S et al. Selective modulation of heteromeric ASIC proton-gated channels by neuropeptide FF. Neuropharmacology 41:592-600 (2001) doi:10.1016/s0028-3908(01)00107-1
